Reaction class: C1y-C8x:O7a-*:C1y+C1z-C8y+C8y; C1y-C8x:O7a-*:C1z+C2y-C8y+C8y; C1y-C8y:*-*:C1y+C2y+O1a-C8x+C8y+O1a; C1z-C8y:O1a-*:C1a+C1y+C1y-C1a+C8x+C8x
KEGG reaction class RC02065 (atom-type changes at the reaction centre, the different atoms and the matched atoms)

Substrate-product pairs
* Prekinamycin / Kinamycin D

Reactions
* Prekinamycin <=> Kinamycin D (R06674)
